Pathway figure: The signaling pathway involving in megakaryocytic differentiation in normal and leukemic marrow
Paper: Megakaryocytic Expansion in Gilteritinib-Treated Acute Myeloid Leukemia Patients Is Associated With AXL Inhibition. Kran Suknuntha, et al. Front Oncol. 2020;10:585151. PMC7756118, F6
Candidate Homo sapiens genes, from OCR of the figure and alias matching: AXL, DNMT3A, NPM1

Caption: Hypothetical model of the signaling pathway involving in megakaryocytic differentiation in normal and leukemic marrow. Multifactorial model showing key players in the Mk development under normal and leukemic hematopoiesis. Drug metabolism determines tissue level of gilteritinib in each patient. Due to an extremely high variability of metabolic enzymes, genetic polymorphisms, drug interactions, and diets, a wide range of gilteritinib tissue concentration is expected. Gilteritinib at low concentration selectively inhibit constitutive Flt3 activity, but not AXL. At high concentration, gilteritinib inhibits increased AXL in leukemia patients disinhibiting its Mk inhibitory activity. Interactions between constitutive Flt3 activity, STAT5 activation, transcription factor (NMP1), and epigenetic modifications (DNMT3A) could impact Mk differentiation through Flt3/AXL crosstalk. HSCs, hematopoietic stem cells; Mk, megakaryocyte.
